UMP biosynthesis via de novo pathway in Bartonella tribocorum (strain DSM 28219 / CCUG 45778 / CIP 105476 / IBS 506)

Class: Pyrimidine metabolism

Sub-pathway: (S)-dihydroorotate from bicarbonate
Step 1 of 3: Carbamoyl phosphate synthase small chain, gene carA (BT_1630), UniProt A9IWF8, EC 6.3.5.5
  hydrogencarbonate + L-glutamine + 2 ATP + H2O = carbamoyl phosphate + L-glutamate + 2 ADP + phosphate + 2 H(+) [RHEA:18633]
  L-glutamine + H2O = L-glutamate + NH4(+) [RHEA:15889]
  Evidence for the pathway: by sequence model
Step 2 of 3: Aspartate carbamoyltransferase catalytic subunit, gene pyrB (BT_1139), UniProt A9IU46, EC 2.1.3.2
  carbamoyl phosphate + L-aspartate = N-carbamoyl-L-aspartate + phosphate + H(+) [RHEA:20013]
  Function: Catalyzes the condensation of carbamoyl phosphate and aspartate to form carbamoyl aspartate and inorganic phosphate, the committed step in the de novo pyrimidine nucleotide biosynthesis pathway.
  Evidence for the pathway: by sequence model

Sub-pathway: orotate from (S)-dihydroorotate (quinone route)
Step 1 of 1: Dihydroorotate dehydrogenase (quinone), gene pyrD (BT_0576), UniProt A9IQ81, EC 1.3.5.2
  (S)-dihydroorotate + a quinone = orotate + a quinol [RHEA:30187]
  Cofactors: FMN
  Location: Cell membrane; Peripheral membrane protein
  Evidence for the pathway: by sequence model

Sub-pathway: UMP from orotate
Step 1 of 2: Orotate phosphoribosyltransferase, gene pyrE (BT_0782), UniProt A9IRL8, EC 2.4.2.10
  orotidine 5'-phosphate + diphosphate = orotate + 5-phospho-alpha-D-ribose 1-diphosphate [RHEA:10380]
  Cofactors: Mg(2+)
  Function: Catalyzes the transfer of a ribosyl phosphate group from 5-phosphoribose 1-diphosphate to orotate, leading to the formation of orotidine monophosphate (OMP).
  Evidence for the pathway: by sequence model
